One subsystem of iECD_1391, a genome-scale metabolic model of Escherichia coli BL21(DE3): 2 reactions and 4 genes.

- 6 Aminopenicillanic acid [extracellular space] <=> 6 Aminopenicillanic acid [periplasm]. 6 aminopenicillanic acid transport via outer membrane porin, encoded by phoE or ompF or ompN or ompC. MetaNetX MNXR95094.
- Penicillin G [extracellular space] <=> Penicillin G [periplasm]. Penicillin transport via outer membrane porin, encoded by phoE or ompF or ompN or ompC. MetaNetX MNXR102484.

Subsystem: penicillin breakdown